darglitazone
Homo sapiens, Comparative Toxicogenomics Database, MeSH C089948

Interactions in context:
- darglitazone binds to and results in increased activity of PPARG protein (PMID 21557540)
